Curated chemical-gene interactions, Comparative Toxicogenomics Database
Organism: Rattus norvegicus

Interactions in context:
- [the compound co-treated with Ethanolamine] results in decreased secretion of APOB protein alternative form (PMID 8944747)
- [the compound co-treated with Ethanolamine] results in decreased secretion of APOE protein (PMID 8944747)

Compound: 3-deazaadenosine (MeSH C018258)
